Automatic matches of the figure's words to Mus musculus gene names (unchecked): Cd28, Ifna, Tnf

Caption: Signaling pathways in pathogenic T cells. Several signaling pathways have been implicated in mediating pathogenic T cell function in autoimmune tissue inflammation. In the autoimmune disease rheumatoid arthritis (RA), which affects individuals with a prematurely aged immune system, mitochondrial-ER communication is faulty due to insufficient generation of the amino acid aspartate, resulting in expansion of ER membranes and excessive production of the cytokine TNF-alpha. Also, in RA T cells, mitochondrial repair is impaired due to lacking activation of AMPK and unopposed activation of mTORC1 on the lysosomal surface. Mistrafficking of AMPK to the lysosome is a consequence of insufficiency in the enzyme N-myristoyltransferase 1(NMT1), which is responsible for posttranslational modification of AMPK. In giant cell arteritis, a strictly aging-associated autoimmune and autoinflammatory disease, persistent signaling through the JAK/STAT pathway and the CD28 pathway have been mechanistically connected to pathogenic immune responses in the inflamed tissues.
Paper: T-Cell Aging-Associated Phenotypes in Autoimmune Disease. Tuantuan V. Zhao, et al. Front Aging. 2022;3:867950. PMC9261367, F2
Pathway figure: T-Cell Aging-Associated Phenotypes in Autoimmune Disease
